MNXR102668: PI345P3P 18 0 18 1

Reaction: Pail345p hs 18 0 18 1 + H2O = Pail45p hs 18 0 18 1 + phosphate
Not balanced or not checked.
Compounds:
- Pail345p hs 18 0 18 1 (MNXM147550; biggM:pail345p_hs_18_0_18_1)
- H2O (WATER; mnx:WATER), H2O, charge 0, SMILES [H]O[H]
- Pail45p hs 18 0 18 1 (MNXM147562; biggM:pail45p_hs_18_0_18_1)
- phosphate (MNXM9; chebi:43474), HO4P, charge -2, SMILES [H]OP(=O)([O-])[O-]

The same reaction in each source database:
- BiGG PI345P3P_18_0_18_1 (PI345P3P 18 0 18 1): Phosphate + Pail45p hs 18 0 18 1[c] = H2O H2O + Pail345p hs 18 0 18 1[c]
